Pathway: LPS oligosaccharide biosynthesis
Organism: Pseudomonas aeruginosa (strain ATCC 15692 / DSM 22644 / CIP 104116 / JCM 14847 / LMG 12228 / 1C / PRS 101 / PAO1)

Class: Lipopolysaccharide biosynthesis

Member: D-rhamnosyltransferase WbpZ, gene wbpZ (PA5447), UniProt Q9HTC0, EC 2.4.1.-, 2.4.1.348
  GDP-alpha-D-rhamnose + N-acetyl-alpha-D-glucosaminyl-di-trans,octa-cis-undecaprenyl diphosphate = alpha-D-rhamnosyl-(1->3)-N-acetyl-alpha-D-glucosaminyl-1-diphospho-di-trans,octa-cis-undecaprenol + GDP + H(+) [RHEA:66500] PMID:25845842
  GDP-alpha-D-rhamnose + N-acetyl-alpha-D-galactosaminyl-di-trans,octa-cis-undecaprenyl diphosphate = alpha-D-rhamnosyl-(1->3)-N-acetyl-alpha-D-galactosaminyl-1-diphospho-di-trans,octa-cis-undecaprenol + GDP + H(+) [RHEA:66496] PMID:25845842
  N-acetyl-alpha-D-glucosaminyl-di-trans,octa-cis-undecaprenyl diphosphate + GDP-alpha-D-mannose = alpha-D-mannosyl-(1->3)-N-acetyl-alpha-D-glucosaminyl-di-trans,octa-cis-undecaprenyl diphosphate + GDP + H(+) [RHEA:53316] PMID:25845842
  N-acetyl-alpha-D-galactosaminyl-di-trans,octa-cis-undecaprenyl diphosphate + GDP-alpha-D-mannose = alpha-D-mannosyl-(1->3)-N-acetyl-alpha-D-galctosaminyl-1-diphospho-di-trans,octa-cis-undecaprenol + GDP + H(+) [RHEA:66492] PMID:25845842
  Regulation: Not activated by dithiothreitol (DTT) using GlcNAc-alpha-PO(3)-PO(3)-phenylundecyl (GlcNAc-PP-PhU) as acceptor substrate (PubMed:23664878, PubMed:25845842). 0.25% Triton X-100 and 0.125% NP-40 increases the activity 2.5-fold and 2-fold, respectively. 0.125% octyl glucoside has little effect on activity. Slightly increased activity with Mg(2+) and Pb(2+), while no effect with Mn(2+), Co(2+), Ni(2+), Cu(2+), Zn(2+), Ca(2+) or EDTA. Not inhibited by N-butyryl-galactosamine-alpha-benzyl or N-butyryl-glucosamine-beta-benzyl. Bis-imidazolium salts having aliphatic spacer groups with 4 or 6 carbons have little effect on activity, but spacer groups of 18-22 aliphatic carbons inhibit activity, with the most potent inhibitor being bis-imidazolium salt having a 20-carbon chain spacer length (PubMed:25845842).
  Location: Cytoplasm
  Function: Non-processive alpha-1,3-D-rhamnosyltransferase (PubMed:23664878, PubMed:25845842). Catalyzes the transfer of one D-rhamnose (D-Rha) residue from donor substrate GDP-D-Rha in alpha-1-3 linkage to both GlcNAc- and GalNAc-diphosphate-lipid acceptor substrates. Is also able to transfer D-mannose (D-Man) to these acceptors at a lower level. Nucleotide sugars GDP-D-Rha, GDP-Fuc, UDP-Gal, UDP-GalNAc, UDP-GlcNAc and CMP-sialic acid cannot act as donor substrates. Only compounds with a diphosphate as the aglycone group can act as acceptor substrates. No activity is detected with compounds containing a diphosphate mimic. Fluorescent undecyl-anthracenyl group-containing compounds, such as GlcNAc-PO(3)-PO(3)-AnthrU and GalNAc-PO(3)-PO(3)-AnthrU, are also good acceptor substrates (PubMed:25845842). Involved in the biosynthesis of the common polysaccharide antigen (CPA), also called A band, which is one of the two major cell surface O-antigens of the P.aeruginosa lipopolysaccharide (PubMed:23664878, PubMed:25845842, PubMed:9680202). Involved in susceptibility to antibiotic colistin (PubMed:24474431).
  Evidence for the pathway: curator inference (PMID:23664878, PMID:25845842)
